Organism: Mus musculus
Source: CORUM 5.0

Subunits:
- Nr3c1
- Rara
- Rxra

Complex: Nr3c1-Rara-Rxra complex